Automatic matches of the figure's words to Homo sapiens gene names (unchecked): LILRB4, LILRB2, ARG1, TH, TAM, APOE, BCR
Automatic matches of the figure's words to Mus musculus gene names (unchecked): Arg1, Th, Apoe, Bcr

Caption: The functions of LILRB4 in homeostasis, inflammation disorders, and tumors. The functions of LILRB4 include (1) eliciting immune functions in monocytes, macrophage activation by inactivation of FcγR signaling, suppressing the activation and maturation of CD4+ Th cells, or inducing the generation of CD8+ T suppression in tDCs; (2) exerting immunosuppressive functions in MDSCs and TAMs via regulation of the production of immune suppressive cytokines; (3) promoting leukemia cell infiltration and T cell suppression in AML through the NFκB signaling pathway. AML = acute myeloid leukemia, B-CLL = B-cell chronic lymphocytic leukemia, Mϕ = macrophage, MDSC = myeloid-derived suppressor cells, NFκB = nuclear factor kappa B, TAM = tumor-associated macrophages, TCL = T cell lymphoma, tDC = tolerogenic DC, Ts = suppressor T cell, uPAR = urokinase receptor, VEGF = vascular endothelial growth factor.
Paper: LILRB4, an immune checkpoint on myeloid cells. Ting Yang, et al. Blood Sci. 2022 Apr;4(2):49-56. PMC9362873, F1
Pathway figure: LILRB4, an immune checkpoint on myeloid cells
